MNXR153965: 3-methylbutanoyl-CoA acyl-carrier-protein transferase

Reaction: Isovaleryl-ACP + CoA = 3-methylbutanoyl-CoA + acyl carrier protein
Not balanced or not checked.
Compounds:
- Isovaleryl-ACP (MNXM1093256; biggM:isovACP)
- CoA (MNXM727276; chebi:57287), C21H32N7O16P3S, charge -4, SMILES CC(C)(COP(=O)([O-])OP(=O)([O-])OC[C@H]1O[C@@H](N2C=NC3=C2N=CN=C3N)[C@H](O)[C@@H]1OP(=O)([O-])[O-])[C@@H](O)C(=O)NCCC(=O)NCCS
- 3-methylbutanoyl-CoA (MNXM1363975; chebi:57345), C26H40N7O17P3S, charge -4, SMILES CC(C)CC(=O)SCCNC(=O)CCNC(=O)[C@H](O)C(C)(C)COP(=O)([O-])OP(=O)([O-])OC[C@H]1O[C@@H](N2C=NC3=C2N=CN=C3N)[C@H](O)[C@@H]1OP(=O)([O-])[O-]
- acyl carrier protein (named as in the source reaction)

The same reaction in each source database:
- BiGG 3MBCOT (3-methylbutanoyl-CoA acyl-carrier-protein transferase): Coenzyme A + Isovaleryl-ACP = Acyl carrier protein + Isovaleryl-CoA
